Reaction: 1-18:2(9Z,12Z)-2-lysophosphatidylethanolamine (MNXM1091656) + hexadecanoyl-CoA (MNXM1106160) = Phosphatidylethanolamine(18:2(9Z,12Z)/16:0) (MNXM1093889) + CoA (MNXM727276)
Not balanced or not checked.
Compounds:
- 1-18:2(9Z,12Z)-2-lysophosphatidylethanolamine (MNXM1091656; biggM:1agpe182)
- hexadecanoyl-CoA (MNXM1106160; chebi:57379), C37H62N7O17P3S, charge -4, SMILES CCCCCCCCCCCCCCCC(=O)SCCNC(=O)CCNC(=O)[C@H](O)C(C)(C)COP(=O)([O-])OP(=O)([O-])OC[C@H]1O[C@@H](N2C=NC3=C2N=CN=C3N)[C@H](O)[C@@H]1OP(=O)([O-])[O-]
- Phosphatidylethanolamine(18:2(9Z,12Z)/16:0) (MNXM1093889; biggM:pe182n6160)
- CoA (MNXM727276; chebi:57287), C21H32N7O16P3S, charge -4, SMILES CC(C)(COP(=O)([O-])OP(=O)([O-])OC[C@H]1O[C@@H](N2C=NC3=C2N=CN=C3N)[C@H](O)[C@@H]1OP(=O)([O-])[O-])[C@@H](O)C(=O)NCCC(=O)NCCS

The same reaction in each source database:
- BiGG: Coenzyme A + Phosphatidylethanolamine(18:2(9Z,12Z)/16:0) = Palmitoyl-CoA (n-C16:0CoA) + 1-18:2(9Z,12Z)-2-lysophosphatidylethanolamine

Names: 2-lysophosphatidylethanolamine O-acyl transferase (18:2(9Z,12Z)/16:0)

Source identifiers: BiGG LPEAT_LNA_PALM_sn2_c
MetaNetX MNXR159391
